Gonadotropin regulation by pulsatile GnRH: signaling and gene expression
Gonadotropin regulation by pulsatile GnRH: signaling and gene expression. George A. Stamatiades, et al. Mol Cell Endocrinol. ;463:131-141. PMC5812824, F1

High and low GnRH pulse frequencies stimulate different signaling pathways to mediate the synthesis of transcription factors and repressors controlling Lhb transcription. A) At a high GnRH pulse frequency, the PKC/MAPK and Calcium/Calmodulin-dependent kinase II (CaMK II) pathways are activated, causing an increase in Egr1 expression. Egr1 in turn increases activity of the Lhb promoter. B) At a low GnRH pulse frequency, the PKC/MAPK pathway is activated but the transient increase in Egr1 expression is insufficient for maximal activation of the Lhb promoter, an effect further antagonized by increased expression of Nab1/2, corepressors of the Egr family, which are preferentially stimulated at low GnRH pulse frequency.

Text mining of the figure suggests these Homo sapiens genes: LHB, GNRHR, SNURF
